pyrrolizixenacetamide + H2O = 3-amino-5,6,7,7a-tetrahydro-1H-pyrrolizin-1-one + acetate + H(+)
Rhea reaction RHEA:83307

Left side:
- pyrrolizixenacetamide: CHEBI:232461; formula C9H12N2O2, charge 0; SMILES CC(=O)NC1=CC(=O)C2CCCN12
- H2O [water]: CHEBI:15377; formula H2O, charge 0; SMILES O
Right side:
- 3-amino-5,6,7,7a-tetrahydro-1H-pyrrolizin-1-one: CHEBI:232462; formula C7H10N2O, charge 0; SMILES NC1=CC(=O)C2CCCN12
- acetate: CHEBI:30089; formula C2H3O2, charge -1; SMILES CC(=O)[O-]
- H(+) [hydron]: CHEBI:15378; formula H, charge 1; SMILES [H+]
Reaction SMILES (left to right): CC(=O)NC1=CC(=O)C2CCCN12.[H]O[H]>>NC1=CC(=O)C2CCCN12.CC(=O)[O-].[H+]
Status: approved, chemically balanced.

Enzymes curated in Swiss-Prot (1 proteins, 1 organisms):
- Xenorhabdus hominickii: xhpG, Pyrrolizixenacetamide deacetylase (A0A2G0QDP0; physiological direction left-to-right; experimental; PMID:39428351)

Literature: PMID:39428351
